EC 1.4.3.23: 7-chloro-L-tryptophan oxidase

Reaction catalysed:
- 7-chloro-L-tryptophan + O2 = 3-(7-chloroindol-3-yl)-2-iminopropanoate + H2O2
Comments:
- This enzyme catalyzes a step in the biosynthesis of rebeccamycin, an indolocarbazole alkaloid produced by the bacterium Lechevalieria aerocolonigenes.
- During catalysis, the bound FAD is reoxidized at the expense of molecular oxygen, producing one molecule of hydrogen peroxide.
- The enzyme shows significant preference for 7-chloro-L-tryptophan over L-tryptophan.
Class: Oxidoreductases (EC 1.-.-.-) > Acting on the CH-NH2 group of donors (EC 1.4.-.-) > With oxygen as acceptor (EC 1.4.3.-)
Rhea reactions: 7-chloro-L-tryptophan + O2 = 3-(7-chloroindol-3-yl)-2-iminopropanoate + H2O2 (RHEA:27302); L-tryptophan + O2 = 2-iminio-3-(indol-3-yl)propanoate + H2O2 (RHEA:49024)
Cofactors recorded on its proteins: FAD (2), Mg(2+) (1)
Pathways recorded on its proteins:
- Pigment biosynthesis; violacein biosynthesis (1)

Swiss-Prot proteins (2 in 2 organisms):
- Chromobacterium violaceum (strain ATCC 12472 / DSM 30191 / JCM 1249 / CCUG 213 / NBRC 12614 / NCIMB 9131 / NCTC 9757 / MK): vioA (Q9S3V1)
- Lentzea aerocolonigenes (Lechevalieria aerocolonigenes) (Saccharothrix aerocolonigenes): rebO (Q8KHS0)
